# Putative lipase ATG15 (gene ATG15, UniProt P0CO60, HMDBP12113); also called Autophagy-related protein 15

Organism: Cryptococcus deneoformans JEC21
EC: 3.1.1.3
Specific function: Lipase which is essential for lysis of subvacuolar cytoplasm to vacuole targeted bodies and intravacuolar autophagic bodies. Involved in the lysis of intravacuolar multivesicular body (MVB) vesicles. The intravacuolar membrane disintegration by ATG15 is critical to life span extension (By similarity).
Domains: Lipase_3 (PF01764)

## Associated metabolites
Diacylglycerol

## Pathways
Autophagy - yeast (map04138); Glycerolipid metabolism (map00561)

## Gene Ontology
Biological process: neutral lipid catabolic process; piecemeal microautophagy of the nucleus; multivesicular body membrane disassembly; macroautophagy
Cellular component: endoplasmic reticulum membrane; multivesicular body membrane; integral to membrane; Golgi membrane
Molecular function: phospholipase activity; triglyceride lipase activity

## References
PMID 15653466